Organism: Bacillus subtilis 168
Source: SubtiWiki functional category

Genes and their functions:
- rrnA-16S (BSU_rRNA_4): translation
   product: ribosomal RNA-16S
   modification: pos. 524 pseudouridine; pos. 535 m7G; pos. 975 m2G; pos. 976 m5C; pos. 1060 m2G; pos. 1410 m4Cm; pos. 1417 Cm; pos. 1507 m3U; pos. 1527 m62A; pos. 1528 m62A
- rrnA-23S (BSU_rRNA_5): translation
   product: ribosomal RNA-23S
   modification: pos. 620 m5U; pos. 794 m5U; pos. 1940 pseudouridine; pos. 1944 m3pseudouridine; pos. 1946 pseudouridine; pos. 1949 Cm; pos. 1968 m5U; pos. 2280 Gm; pos. 2474 m2G; pos. 2478 D; pos. 2521 pseudouridine; pos. 2532 m2A; pos. 2582 Gm; pos. 2603 m7G; pos. 2634 pseudouridine
- rrnA-5S (BSU_rRNA_26): translation
   product: ribosomal RNA-5S
- rrnB-16S (BSU_rRNA_19): translation
   product: ribosomal RNA-16S
   modification: pos. 524 pseudouridine; pos. 535 m7G; pos. 975 m2G; pos. 976 m5C; pos. 1060 m2G; pos. 1410 m4Cm; pos. 1417 Cm; pos. 1507 m3U; pos. 1527 m62A; pos. 1528 m62A
- rrnB-23S (BSU_rRNA_20): translation
   product: ribosomal RNA-23S
   modification: pos. 620 m5U; pos. 794 m5U; pos. 1940 pseudouridine; pos. 1944 m3pseudouridine; pos. 1946 pseudouridine; pos. 1949 Cm; pos. 1968 m5U; pos. 2280 Gm; pos. 2474 m2G; pos. 2478 D; pos. 2521 pseudouridine; pos. 2532 m2A; pos. 2582 Gm; pos. 2603 m7G; pos. 2634 pseudouridine
- rrnB-5S (BSU_rRNA_21): translation
   product: ribosomal RNA-5S
- rrnD-16S (BSU_rRNA_22): translation
   product: ribosomal RNA-16S
   modification: pos. 524 pseudouridine; pos. 535 m7G; pos. 975 m2G; pos. 976 m5C; pos. 1060 m2G; pos. 1410 m4Cm; pos. 1417 Cm; pos. 1507 m3U; pos. 1527 m62A; pos. 1528 m62A
- rrnD-23S (BSU_rRNA_17): translation
   product: ribosomal RNA-23S
   modification: pos. 620 m5U; pos. 794 m5U; pos. 1940 pseudouridine; pos. 1944 m3pseudouridine; pos. 1946 pseudouridine; pos. 1949 Cm; pos. 1968 m5U; pos. 2280 Gm; pos. 2474 m2G; pos. 2478 D; pos. 2521 pseudouridine; pos. 2532 m2A; pos. 2582 Gm; pos. 2603 m7G; pos. 2634 pseudouridine
- rrnD-5S (BSU_rRNA_18): translation
   product: ribosomal RNA-5S
- rrnE-16S (BSU_rRNA_30): translation
   product: ribosomal RNA-16S
   modification: pos. 524 pseudouridine; pos. 535 m7G; pos. 975 m2G; pos. 976 m5C; pos. 1060 m2G; pos. 1410 m4Cm; pos. 1417 Cm; pos. 1507 m3U; pos. 1527 m62A; pos. 1528 m62A
- rrnE-23S (BSU_rRNA_12): translation
   product: ribosomal RNA-23S
   modification: pos. 620 m5U; pos. 794 m5U; pos. 1940 pseudouridine; pos. 1944 m3pseudouridine; pos. 1946 pseudouridine; pos. 1949 Cm; pos. 1968 m5U; pos. 2280 Gm; pos. 2474 m2G; pos. 2478 D; pos. 2521 pseudouridine; pos. 2532 m2A; pos. 2582 Gm; pos. 2603 m7G; pos. 2634 pseudouridine
- rrnE-5S (BSU_rRNA_13): translation
   product: ribosomal RNA-5S
- rrnG-16S (BSU_rRNA_25): translation
   product: ribosomal RNA-16S
   modification: pos. 524 pseudouridine; pos. 535 m7G; pos. 975 m2G; pos. 976 m5C; pos. 1060 m2G; pos. 1410 m4Cm; pos. 1417 Cm; pos. 1507 m3U; pos. 1527 m62A; pos. 1528 m62A
- rrnG-23S (BSU_rRNA_27): translation
   product: ribosomal RNA-23S
   modification: pos. 620 m5U; pos. 794 m5U; pos. 1940 pseudouridine; pos. 1944 m3pseudouridine; pos. 1946 pseudouridine; pos. 1949 Cm; pos. 1968 m5U; pos. 2280 Gm; pos. 2474 m2G; pos. 2478 D; pos. 2521 pseudouridine; pos. 2532 m2A; pos. 2582 Gm; pos. 2603 m7G; pos. 2634 pseudouridine
- rrnG-5S (BSU_rRNA_28): translation
   product: ribosomal RNA-5S
- rrnH-16S (BSU_rRNA_16): translation
   product: ribosomal RNA-16S
   modification: pos. 524 pseudouridine; pos. 535 m7G; pos. 975 m2G; pos. 976 m5C; pos. 1060 m2G; pos. 1410 m4Cm; pos. 1417 Cm; pos. 1507 m3U; pos. 1527 m62A; pos. 1528 m62A
- rrnH-23S (BSU_rRNA_29): translation
   product: ribosomal RNA-23S
   modification: pos. 620 m5U; pos. 794 m5U; pos. 1940 pseudouridine; pos. 1944 m3pseudouridine; pos. 1946 pseudouridine; pos. 1949 Cm; pos. 1968 m5U; pos. 2280 Gm; pos. 2474 m2G; pos. 2478 D; pos. 2521 pseudouridine; pos. 2532 m2A; pos. 2582 Gm; pos. 2603 m7G; pos. 2634 pseudouridine
- rrnH-5S (BSU_rRNA_24): translation
   product: ribosomal RNA-5S
- rrnI-16S (BSU_rRNA_23): translation
   product: ribosomal RNA-16S
   modification: pos. 524 pseudouridine; pos. 535 m7G; pos. 975 m2G; pos. 976 m5C; pos. 1060 m2G; pos. 1410 m4Cm; pos. 1417 Cm; pos. 1507 m3U; pos. 1527 m62A; pos. 1528 m62A
- rrnI-23S (BSU_rRNA_14): translation
   product: ribosomal RNA-23S
   modification: pos. 620 m5U; pos. 794 m5U; pos. 1940 pseudouridine; pos. 1944 m3pseudouridine; pos. 1946 pseudouridine; pos. 1949 Cm; pos. 1968 m5U; pos. 2280 Gm; pos. 2474 m2G; pos. 2478 D; pos. 2521 pseudouridine; pos. 2532 m2A; pos. 2582 Gm; pos. 2603 m7G; pos. 2634 pseudouridine
- rrnI-5S (BSU_rRNA_15): translation
   product: ribosomal RNA-5S
- rrnJ-16S (BSU_rRNA_6): translation
   product: ribosomal RNA-16S
   modification: pos. 524 pseudouridine; pos. 535 m7G; pos. 975 m2G; pos. 976 m5C; pos. 1060 m2G; pos. 1410 m4Cm; pos. 1417 Cm; pos. 1507 m3U; pos. 1527 m62A; pos. 1528 m62A
- rrnJ-23S (BSU_rRNA_7): translation
   product: ribosomal RNA-23S
   modification: pos. 620 m5U; pos. 794 m5U; pos. 1940 pseudouridine; pos. 1944 m3pseudouridine; pos. 1946 pseudouridine; pos. 1949 Cm; pos. 1968 m5U; pos. 2280 Gm; pos. 2474 m2G; pos. 2478 D; pos. 2521 pseudouridine; pos. 2532 m2A; pos. 2582 Gm; pos. 2603 m7G; pos. 2634 pseudouridine
- rrnJ-5S (BSU_rRNA_8): translation
   product: ribosomal RNA-5S
- rrnO-16S (BSU_rRNA_1): translation
   product: ribosomal RNA-16S
   modification: pos. 524 pseudouridine; pos. 535 m7G; pos. 975 m2G; pos. 976 m5C; pos. 1060 m2G; pos. 1410 m4Cm; pos. 1417 Cm; pos. 1507 m3U; pos. 1527 m62A; pos. 1528 m62A
- rrnO-23S (BSU_rRNA_2): translation
   product: ribosomal RNA-23S
   modification: pos. 620 m5U; pos. 794 m5U; pos. 1940 pseudouridine; pos. 1944 m3pseudouridine; pos. 1946 pseudouridine; pos. 1949 Cm; pos. 1968 m5U; pos. 2280 Gm; pos. 2474 m2G; pos. 2478 D; pos. 2521 pseudouridine; pos. 2532 m2A; pos. 2582 Gm; pos. 2603 m7G; pos. 2634 pseudouridine
- rrnO-5S (BSU_rRNA_3): translation
   product: ribosomal RNA-5S
- rrnW-16S (BSU_rRNA_9): translation
   product: ribosomal RNA-16S
   modification: pos. 524 pseudouridine; pos. 535 m7G; pos. 975 m2G; pos. 976 m5C; pos. 1060 m2G; pos. 1410 m4Cm; pos. 1417 Cm; pos. 1507 m3U; pos. 1527 m62A; pos. 1528 m62A
- rrnW-23S (BSU_rRNA_10): translation
   product: ribosomal RNA-23S
   modification: pos. 620 m5U; pos. 794 m5U; pos. 1940 pseudouridine; pos. 1944 m3pseudouridine; pos. 1946 pseudouridine; pos. 1949 Cm; pos. 1968 m5U; pos. 2280 Gm; pos. 2474 m2G; pos. 2478 D; pos. 2521 pseudouridine; pos. 2532 m2A; pos. 2582 Gm; pos. 2603 m7G; pos. 2634 pseudouridine
- rrnW-5S (BSU_rRNA_11): translation
   product: ribosomal RNA-5S

This is the category Ribosomal RNA

Parent categories: Information processing > Protein synthesis, modification and degradation > Translation
